AR
Organism: Homo sapiens

Complexes listed under this subunit:
- AR, NCOA4 [PDB; PDB:1t5z]
- AR, NR0B2 [PDB; PDB:2z4j]
- ERbeta-AR complex: AR, ESR2 [CORUM; PMID 26015225]
- DJ-1-DJBP-AR complex: AR, EFCAB6, PARK7 [CORUM; PMID 12612053]
- AR x2 [PDB; PDB:5cj6, PDB:2q7k, PDB:3v49, PDB:3v4a, PDB:1xow, PDB:8rm7, PDB:2q7i, PDB:8rm6]